Reaction: H2O2 + Nitrite + N-Acetyl-L-tryptophanethylester <-> H2O + Nitro compound (SABIO-RK)
MetaNetX Reaction: MNXR132777

Armoracia rusticana: peroxidase (EC 1.11.1.7), PRXC1A (P00433), PRXC1B (P15232), HRPE5 (P59121), HRPN (Q42517), PRXC3 (P17180), PRXC2 (P17179), HRPA2 (P80679). Source: Peroxidase catalyzed nitration of tryptophan derivatives. Mechanism, products and comparison with chemical nitrating agents (PMID 15206949).
  H2O2 + N-Acetyl-L-tryptophanethylester + Nitrite => Nitro compound + H2O
  values for wildtype, pH 7.5, 25.0 °C: Km(N-Acetyl-L-tryptophanethylester) 0.0015 M, kcat(N-Acetyl-L-tryptophanethylester) 2.5 s^-1, kcat/Km(N-Acetyl-L-tryptophanethylester) 1600 M^-1 s^-1
Armoracia rusticana: peroxidase (EC 1.11.1.7), PRXC1B (P15232), PRXC3 (P17180), PRXC1A (P00433), HRPE5 (P59121), PRXC2 (P17179), HRPN (Q42517), HRPA2 (P80679). Source: Peroxidase catalyzed nitration of tryptophan derivatives. Mechanism, products and comparison with chemical nitrating agents (PMID 15206949).
  Nitrite + N-Acetyl-L-tryptophanethylester + H2O2 => Nitro compound + H2O; rate law Michaelis-Menten; pH 7.5, 25 °C; concentration(N-Acetyl-L-tryptophanethylester) 6e-05 to 0.008 M, concentration(unknown compound) 1e-06 M, concentration(H2O2) 0.0012 M, concentration(Nitrite) 1.1 M, Km(N-Acetyl-L-tryptophanethylester) 0.0015 ± 0.0002 M, kcat/Km(N-Acetyl-L-tryptophanethylester) 1600 ± 100 M^-1 s^-1, kcat 2.5 ± 0.1 s^-1
Bos taurus: peroxidase (EC 1.11.1.7), LPO (P80025). Source: Peroxidase catalyzed nitration of tryptophan derivatives. Mechanism, products and comparison with chemical nitrating agents (PMID 15206949).
  N-Acetyl-L-tryptophanethylester + H2O2 + Nitrite => Nitro compound + H2O; tissue milk; rate law Michaelis-Menten; pH 7.5, 25 °C; kcat/Km(N-Acetyl-L-tryptophanethylester) 2e+04 ± 2000 M^-1 s^-1, Km(N-Acetyl-L-tryptophanethylester) 0.00072 ± 7e-05 M, concentration(unknown compound) 1e-07 M, concentration(Nitrite) 0.1 M, concentration(H2O2) 0.0008 M, concentration(N-Acetyl-L-tryptophanethylester) 3e-05 to 0.012 M, kcat 14.5 ± 0.5 s^-1
  N-Acetyl-L-tryptophanethylester + Nitrite + H2O2 => H2O + Nitro compound; tissue milk; concentration(Nitrite) 0.006 to 0.25 M, concentration(H2O2) 0.0008 M, rate const. 900 ± 100 M^-1 s^-1, concentration(N-Acetyl-L-tryptophanethylester) 0.008 M, concentration(Enzyme) 1e-07 M